Organism: Homo sapiens

Receptors in cell-cell communication lists:
- TEK (Angiopoietin-1 receptor): listed by Kirouac 2010

Ligand: angiopoietin-like 6 (ANGPTL5)